A drug

[Properties]
- Formula: C18H23NO3. C4H6O6
- Exact mass: 451.1842
- Mol weight: 451.467

[Efficacy]
- Cardiotonic, beta1-Adrenergic receptor agonist

[Targets]
- ADRB1

[Pathways of the targets]
- Calcium signaling pathway (hsa04020)
- Neuroactive ligand-receptor interaction (hsa04080)
- Adrenergic signaling in cardiomyocytes (hsa04261)
- Salivary secretion (hsa04970)

[Interactions]
- Drug interaction

[Class]
- Cardiovascular agent
- DG01703  Cardiotonic
- DG01699  Catecholamine cardiotonic
- DG01456  Adrenergic receptor agonist
- DG01455  beta-Adrenergic receptor agonist
- DG01451  beta1-Adrenergic receptor agonist
- DG01951  Catecholamine adrenergic receptor agonist

This drug is Dobutamine tartrate (USAN).
KEGG drug D03881

[Classification]
- Anatomical Therapeutic Chemical (ATC) classification > C CARDIOVASCULAR SYSTEM > C01 CARDIAC THERAPY > C01C CARDIAC STIMULANTS EXCL. CARDIAC GLYCOSIDES > C01CA Adrenergic and dopaminergic agents > C01CA07 Dobutamine
- Drug groups > Cardiovascular agent > DG01703  Cardiotonic > DG01699  Catecholamine cardiotonic > DG00216  Dobutamine
- Drug groups > Cardiovascular agent > DG01456  Adrenergic receptor agonist > DG01455  beta-Adrenergic receptor agonist > DG01451  beta1-Adrenergic receptor agonist > DG00216  Dobutamine
- Drug groups > Cardiovascular agent > DG01951  Catecholamine adrenergic receptor agonist > DG00216  Dobutamine
- Target-based classification of drugs > G Protein-coupled receptors > Rhodopsin family > Adrenaline > ADRB1

[Comment]
- Catecholamine derivative
- ATC code: C01CA07
- Chemical structure group: DG00216
- Product (DG00216): D00632<JP/US>

[Cross-references]
- CAS: 101626-66-8
- PubChem: 17397965
- LigandBox: D03881
- NIKKAJI: J2.205.405H
